Beta Oxidation - JT (PW123983)

Organism: Alloactinosynnema sp. L-07
Category: Metabolic

Compounds and other labels in the diagram:
L-Carnitine; L-Palmitoylcarnitine; Palmitic acid